Potassium Chloride
Mus musculus, Comparative Toxicogenomics Database, MeSH D011189

Potassium Chloride results in increased expression of mRNA:
- Bdnf (PMID 14593183)
- Tac1 (PMID 21294877)

Potassium Chloride results in increased phosphorylation of protein:
- Creb1 (PMID 20128810)
- Hdac5 (PMID 17988634)

Potassium Chloride results in increased secretion of protein:
- Ins1 (PMID 23236509)
- Sod1 (PMID 28085149)

Potassium Chloride results in decreased methylation of promoter:
- Bdnf (PMID 14593183)

Potassium Chloride results in decreased expression of protein:
- Grin2d (PMID 19911010)

Potassium Chloride affects the localization of protein:
- Mecp2 (PMID 14593183)

Potassium Chloride results in increased secretion of protein alternative form:
- Tac1 (PMID 18845912)

Interactions in context:
- BDNF promoter modified form affects the reaction [Potassium Chloride results in increased expression of BDNF mRNA] (PMID 14593183, 14593183)
- Potassium Chloride inhibits the reaction [HDAC1 protein binds to BDNF promoter] (PMID 14593183)
- Potassium Chloride inhibits the reaction [MECP2 protein binds to BDNF promoter] (PMID 14593183)
- Potassium Chloride inhibits the reaction [SIN3A protein binds to BDNF promoter] (PMID 14593183)
- Potassium Chloride promotes the reaction [CREB1 protein binds to BDNF promoter] (PMID 14593183)
- Gabapentin promotes the reaction [[omega-Agatoxin IVA results in decreased activity of CACNA1A protein] which results in decreased susceptibility to Potassium Chloride] (PMID 12817894)
- [omega-Agatoxin IVA results in decreased activity of CACNA1A protein] which results in decreased susceptibility to Potassium Chloride (PMID 12817894)
- CACNA2D1 protein affects the reaction [Potassium Chloride results in increased transport of Calcium] (PMID 17881535)
- [Gabapentin binds to and results in decreased activity of CACNA2D1 protein] which results in decreased susceptibility to Potassium Chloride (PMID 17881535)
- [Gabapentin results in decreased activity of CACNA2D1 protein] inhibits the reaction [Potassium Chloride results in increased transport of Calcium] (PMID 17442347)
- Sodium, Dietary affects the reaction [CAV1 protein results in increased susceptibility to Potassium Chloride] (PMID 18178722)
- CLN8 protein affects the reaction [[Potassium Chloride co-treated with Calcium] results in increased transport of D-Aspartic Acid] (PMID 22302580)
- Nifedipine inhibits the reaction [Potassium Chloride results in increased phosphorylation of CREB1 protein] (PMID 20128810)
- Peroxynitrous Acid inhibits the reaction [Potassium Chloride results in increased phosphorylation of CREB1 protein] (PMID 20128810)
- [19-oxo-11-deoxycorticosterone acetate co-treated with Potassium Chloride co-treated with Sodium Chloride] affects the activity of EDNRA protein (PMID 18516094)
- [Potassium Chloride co-treated with Diazoxide] inhibits the reaction [[GPD2 mutant form co-treated with Aminooxyacetic Acid] inhibits the reaction [Glucose results in increased secretion of INS1 protein]] (PMID 10464266)
- KN 93 inhibits the reaction [Potassium Chloride results in increased phosphorylation of HDAC5 protein] (PMID 17988634)
- arsenite inhibits the reaction [Potassium Chloride results in increased secretion of INS1 protein] (PMID 31332465)
- dimethylarsinous acid inhibits the reaction [Potassium Chloride results in increased secretion of INS1 protein] (PMID 31332465)
- methylarsonite inhibits the reaction [Potassium Chloride results in increased secretion of INS1 protein] (PMID 31332465)
- Potassium Chloride inhibits the reaction [FR900359 inhibits the reaction [Glucose results in increased secretion of INS1 protein]] (PMID 37217659)
- Potassium Chloride promotes the reaction [Glucose results in increased secretion of INS1 protein] (PMID 37217659)
- MAPK10 protein affects the reaction [MAPK9 protein affects the susceptibility to Potassium Chloride] (PMID 16949803)
- NOS2 protein affects the susceptibility to Potassium Chloride (PMID 11498454)
- NOS3 protein results in decreased susceptibility to Potassium Chloride (PMID 15381055)
- PKD1 protein affects the susceptibility to Potassium Chloride (PMID 18679710)
- SCN10A protein affects the reaction [Potassium Chloride results in increased secretion of TAC1 protein alternative form] (PMID 18845912)
- Egtazic Acid inhibits the reaction [Potassium Chloride results in increased secretion of SOD1 protein] (PMID 28085149)

Effects on cell and tissue processes:
- Potassium Chloride affects calcium activated cation channel activity, in Kidney Tubules, Collecting, Epithelium, Cell Line (PMID 26290373)
- bisphenol A inhibits the reaction [[Potassium Chloride co-treated with Diazoxide] results in increased calcium ion import], in Pancreas, Insulin-Secreting Cells, Cells, Cultured (PMID 28924161)
- dehydrofukinone inhibits the reaction [Potassium Chloride results in increased calcium ion import], in Cerebral Cortex, Synaptosomes (PMID 28733205)
- dimethylarsinous acid inhibits the reaction [[Potassium Chloride affects calcium ion import] which results in increased import of Calcium], in Islets of Langerhans, Cells, Cultured (PMID 31332465)
- Flumazenil inhibits the reaction [dehydrofukinone inhibits the reaction [Potassium Chloride results in increased calcium ion import]], in Cerebral Cortex, Synaptosomes (PMID 28733205)
- gamma-Aminobutyric Acid inhibits the reaction [Potassium Chloride results in increased calcium ion import], in Cerebral Cortex, Synaptosomes (PMID 28733205)
- Potassium Chloride affects calcium ion import, in Islets of Langerhans, Cells, Cultured (PMID 31332465)
- [Potassium Chloride affects calcium ion import] which results in increased import of Calcium, in Islets of Langerhans, Cells, Cultured (PMID 31332465)
- [Potassium Chloride co-treated with Diazoxide] results in increased calcium ion import, in Pancreas, Insulin-Secreting Cells, Cells, Cultured (PMID 28924161)
- Potassium Chloride results in increased calcium ion import, in Cerebral Cortex, Synaptosomes (PMID 28733205)
- Isoproterenol promotes the reaction [Potassium Chloride results in increased gamma-aminobutyric acid secretion], in Frontal Lobe (PMID 30170018)
- NNC 711 inhibits the reaction [Potassium Chloride results in increased gamma-aminobutyric acid secretion], in Frontal Lobe (PMID 30170018)
- Potassium Chloride results in increased gamma-aminobutyric acid secretion, in Frontal Lobe (PMID 30170018)
- CNR1 protein affects the reaction [[Potassium Chloride results in increased membrane depolarization] which results in increased glucose import], in Frontal Lobe (PMID 30721768)
- [Potassium Chloride results in increased membrane depolarization] which results in increased glucose import, in Frontal Lobe (PMID 30721768)
- [Potassium Chloride results in increased membrane depolarization] which results in increased glucose import, in Hippocampus (PMID 30721768)
- Streptozocin inhibits the reaction [[Potassium Chloride results in increased membrane depolarization] which results in increased glucose import], in Frontal Lobe (PMID 30721768)
- [Potassium Chloride results in increased membrane depolarization] which results in increased glucose metabolic process, in Frontal Lobe (PMID 30721768)
- [Potassium Chloride results in increased membrane depolarization] which results in increased glucose metabolic process, in Hippocampus (PMID 30721768)
- Potassium Chloride results in increased histone H3 acetylation, in Embryo, Mammalian, Cerebral Cortex, Cells, Cultured (PMID 14593183)
- Potassium Chloride results in increased histone H4 acetylation, in Embryo, Mammalian, Cerebral Cortex, Cells, Cultured (PMID 14593183)
- dehydrofukinone inhibits the reaction [Potassium Chloride results in increased membrane depolarization], in Cerebral Cortex, Synaptosomes (PMID 28733205)
- Diazepam inhibits the reaction [Potassium Chloride results in increased membrane depolarization], in Cerebral Cortex, Synaptosomes (PMID 28733205)
- Flumazenil inhibits the reaction [dehydrofukinone inhibits the reaction [Potassium Chloride results in increased membrane depolarization]], in Cerebral Cortex, Synaptosomes (PMID 28733205)
- Flumazenil inhibits the reaction [Diazepam inhibits the reaction [Potassium Chloride results in increased membrane depolarization]], in Cerebral Cortex, Synaptosomes (PMID 28733205)
- gamma-Aminobutyric Acid inhibits the reaction [Potassium Chloride results in increased membrane depolarization], in Cerebral Cortex, Synaptosomes (PMID 28733205)
- [Potassium Chloride co-treated with Diazoxide] results in increased membrane depolarization, in Pancreas, Insulin-Secreting Cells, Cells, Cultured (PMID 28924161)
- Potassium Chloride results in increased membrane depolarization, in Cerebral Cortex, Synaptosomes (PMID 28733205)
- Potassium Chloride results in increased membrane depolarization, in Frontal Lobe (PMID 30721768)
- Potassium Chloride results in increased membrane depolarization, in Hippocampus (PMID 30721768)
- Dieldrin inhibits the reaction [Potassium Chloride results in increased positive regulation of cytosolic calcium ion concentration], in Neurons, Hybrid Cells (PMID 28774849)
- dinoseb promotes the reaction [Potassium Chloride results in increased positive regulation of cytosolic calcium ion concentration], in Neurons, Hybrid Cells (PMID 28774849)
- enilconazole inhibits the reaction [Potassium Chloride results in increased positive regulation of cytosolic calcium ion concentration], in Neurons, Hybrid Cells (PMID 28774849)
- Hexachlorocyclohexane inhibits the reaction [Potassium Chloride results in increased positive regulation of cytosolic calcium ion concentration], in Neurons, Hybrid Cells (PMID 28774849)
- Potassium Chloride results in increased positive regulation of cytosolic calcium ion concentration, in Trigeminal Ganglion, Neurons, Cells, Cultured (PMID 27545873)
- Potassium Chloride results in increased positive regulation of cytosolic calcium ion concentration, in Neurons, Hybrid Cells (PMID 28774849)
- Potassium Chloride results in increased positive regulation of cytosolic calcium ion concentration, in Ganglia, Spinal, Neurons, Cells, Cultured, Intracellular Space (PMID 30738091)
- Potassium Chloride results in increased positive regulation of cytosolic calcium ion concentration, in Olfactory Pathways, Ganglia, Sensory, Neurons (PMID 29347925)
- Potassium Chloride results in increased positive regulation of cytosolic calcium ion concentration, in Enteroendocrine Cells, Cell Line, Tumor (PMID 29347925)
- Rotenone inhibits the reaction [Potassium Chloride results in increased positive regulation of cytosolic calcium ion concentration], in Neurons, Hybrid Cells (PMID 28774849)
- Potassium Chloride results in increased positive regulation of membrane depolarization, in Neocortex, Neurons, Cells, Cultured (PMID 19924679)
- Potassium Chloride results in increased positive regulation of monoatomic ion transmembrane transport, in Hippocampus, Synaptosomes (PMID 27466191)
- Escitalopram inhibits the reaction [[Potassium Chloride co-treated with 3-Pyridinecarboxylic acid, 1,4-dihydro-2,6-dimethyl-5-nitro-4-(2-(trifluoromethyl)phenyl)-, Methyl ester] results in increased positive regulation of smooth muscle contraction], in Urinary Bladder, Muscle, Smooth (PMID 36736438)
- Escitalopram inhibits the reaction [Potassium Chloride results in increased positive regulation of smooth muscle contraction], in Urinary Bladder, Muscle, Smooth (PMID 36736438)
- [Potassium Chloride co-treated with 3-Pyridinecarboxylic acid, 1,4-dihydro-2,6-dimethyl-5-nitro-4-(2-(trifluoromethyl)phenyl)-, Methyl ester] results in increased positive regulation of smooth muscle contraction, in Urinary Bladder, Muscle, Smooth (PMID 36736438)
- Potassium Chloride results in increased positive regulation of smooth muscle contraction, in Urinary Bladder, Muscle, Smooth (PMID 36736438)
- Acetylcholine inhibits the reaction [[Potassium Chloride co-treated with Norepinephrine] results in increased positive regulation of vasoconstriction], in Aorta (PMID 31158416)
- Doxorubicin inhibits the reaction [Acetylcholine inhibits the reaction [[Potassium Chloride co-treated with Norepinephrine] results in increased positive regulation of vasoconstriction]], in Aorta (PMID 31158416)
- Nitroprusside inhibits the reaction [[Potassium Chloride co-treated with Norepinephrine] results in increased positive regulation of vasoconstriction], in Aorta (PMID 31158416)
- [Potassium Chloride co-treated with Norepinephrine] results in increased positive regulation of vasoconstriction, in Aorta (PMID 31158416)
- Kainic Acid inhibits the reaction [Potassium Chloride results in increased positive regulation of voltage-gated calcium channel activity], in Cerebral Cortex, Neurons, Cells, Cultured (PMID 29937981)
- Potassium Chloride results in increased positive regulation of voltage-gated calcium channel activity, in Cerebral Cortex, Neurons, Cells, Cultured (PMID 29937981)
- Riluzole analog inhibits the reaction [Kainic Acid inhibits the reaction [Potassium Chloride results in increased positive regulation of voltage-gated calcium channel activity]], in Cerebral Cortex, Neurons, Cells, Cultured (PMID 29937981)
- Riluzole inhibits the reaction [Kainic Acid inhibits the reaction [Potassium Chloride results in increased positive regulation of voltage-gated calcium channel activity]], in Cerebral Cortex, Neurons, Cells, Cultured (PMID 29937981)
- Potassium Chloride results in increased regulation of cytosolic calcium ion concentration, in Neocortex, Neurons, Cells, Cultured (PMID 19924679)
- Potassium Chloride results in increased smooth muscle contraction, in Urinary Bladder, Muscle, Smooth (PMID 30518701)
- Potassium Chloride results in increased smooth muscle contraction, in Ileum, Muscle, Smooth (PMID 30518701)
- Potassium Chloride results in increased vasoconstriction, in Kidney, Mesenteric Arteries (PMID 24838176)
- Potassium Chloride results in increased vasoconstriction, in Renal Artery (PMID 24838176)
- bisphenol A inhibits the reaction [[Potassium Chloride co-treated with Diazoxide] results in increased voltage-gated calcium channel activity], in Pancreas, Insulin-Secreting Cells, Cells, Cultured (PMID 28924161)
- [Potassium Chloride co-treated with Diazoxide] results in increased voltage-gated calcium channel activity, in Pancreas, Insulin-Secreting Cells, Cells, Cultured (PMID 28924161)
